Zotarolimus (USAN/INN)
KEGG drug D06669

Properties
Formula: C52H79N5O12
Exact mass: 965.5725
Mol weight: 966.21

Efficacy
Immunosuppressant, mTOR inhibitor

Targets
MTOR

Pathways of the targets
mTOR signaling pathway (hsa04150)

Interactions
DDI search

Class
Antineoplastic
DG01597  mTOR inhibitor

Classification
Drug groups > Antineoplastic > DG01597  mTOR inhibitor
Target-based classification of drugs > Protein kinases > Serine/threonine kinases > Other > MTOR

Comment
Drug component of phosphorycholine polymer coated drug-eluting stent currently under evaluation for the prevention of coronary restenosis following stent replacement

Cross-references
CAS: 221877-54-9
PubChem: 47208320
NIKKAJI: J2.155.474J
